InterferonG signaling
Roles of IFN-γ in tumor progression and regression: a review. Dragica Jorgovanovic, et al. Biomark Res. 2020;8:49. PMC7526126, F1

Interferon-γ signaling. Canonical IFN-γ signaling pathway requires activation of its receptor, IFN-γ receptor (IFNGR) and consequent, stimulation of JAK/STAT (Janus kinase/signal transducers and activators of transcription) signaling. The binding of IFN-γ to the IFNGR complex results in tight association of IFNGR1 and IFNGR2 and a reorientation of their intracellular domains. Close association of JAK1 and JAK2 proteins facilitate auto- and transphosphorylation and enzymatic activation. Furthermore, activated JAK proteins phosphorylate the STAT1 binding site, activating his dimerization and translocation to the nucleus where it binds to γ-activated site (GAS) elements and promotes gene transcription. The JAK-STAT pathway is negatively regulated at multiple sites: SOCS suppresses JAK and STAT activation, while PIAS inhibits IFN-γ induced gene transcription. In a non-canonical pathway, IFN-γ stimulates STAT1-PI3K-Akt axis what leads to implication of mammalian target of rapamycin (mTOR) in interferon signaling. Furthermore, mTOR/p70S6 kinase cascade promotes mRNA translation of effector proteins

Candidate Homo sapiens genes, from OCR of the figure and alias matching: JAK2, JAK1, STAT1, MTOR, IRF1
